Organism: Clostridium acetobutylicum (strain ATCC 824 / DSM 792 / JCM 1419 / IAM 19013 / LMG 5710 / NBRC 13948 / NRRL B-527 / VKM B-1787 / 2291 / W)

Sub-pathway: GMP from XMP (L-Gln route)
Step 1 of 1: GMP synthase [glutamine-hydrolyzing], gene guaA (CA_C2700), UniProt Q97FM9, EC 6.3.5.2
  XMP + L-glutamine + ATP + H2O = GMP + L-glutamate + AMP + diphosphate + 2 H(+) [RHEA:11680]
  Evidence for the pathway: by sequence model

Pathway: GMP biosynthesis (purine metabolism) in Clostridium acetobutylicum (strain ATCC 824 / DSM 792 / JCM 1419 / IAM 19013 / LMG 5710 / NBRC 13948 / NRRL B-527 / VKM B-1787 / 2291 / W).
